Caption: . Overall scheme of the regulatory network involved in the inhibitory effect of ISL on breast cancer neoangiogenesis.
Paper: Dietary Compound Isoliquiritigenin Inhibits Breast Cancer Neoangiogenesis via VEGF/VEGFR-2 Signaling Pathway. Zhiyu Wang, et al. PLoS One. 2013;8(7):e68566. PMC3702614, F8
Pathway figure: Dietary Compound Isoliquiritigenin Inhibits Breast Cancer Neoangiogenesis via VEGF/VEGFR-2 Signaling Pathway
